N-glycosylation by oligosaccharyltransferase
KEGG module M00072
Class: Pathway modules > Glycan metabolism > Glycan biosynthesis

Reaction steps:
(1) (Glc)3 (GlcNAc)2 (Man)9 (PP-Dol)1 + Protein asparagine => Dolichyl diphosphate + (Glc)3 (GlcNAc)2 (Man)9 (Asn)1. Protein asparagine + G00008 <=> Dolichyl diphosphate + G00009 (R05976, EC 2.4.99.18); catalysed by dolichyl-diphosphooligosaccharide---protein glycosyltransferase subunit 4 (OST4, K00730), dolichyl-diphosphooligosaccharide---protein glycosyltransferase (STT3, K07151), dolichyl-diphosphooligosaccharide---protein glycosyltransferase subunit 1 (ribophorin I) (RPN1, OST1, K12666), dolichyl-diphosphooligosaccharide---protein glycosyltransferase subunit 2 (ribophorin II) (RPN2, SWP1, K12667), dolichyl-diphosphooligosaccharide---protein glycosyltransferase subunit DAD1/OST2 (DAD1, OST2, K12668), dolichyl-diphosphooligosaccharide---protein glycosyltransferase subunit 3/6 (OST3_6, K12669), dolichyl-diphosphooligosaccharide---protein glycosyltransferase subunit DDOST/WBP1 (DDOST, WBP1, K12670), dolichyl-diphosphooligosaccharide---protein glycosyltransferase subunit 5 (OST5, K12691), transmembrane protein 258 (TMEM258, K26502), dolichyl-diphosphooligosaccharide--protein glycosyltransferase subunit KCP2 (KRTCAP2, KCP2, K28202). Genes: human OST4, STT3B, STT3A, RPN1, RPN2, DAD1, TUSC3, DDOST, TMEM258, KRTCAP2; budding yeast OST4, STT3, OST1, SWP1, OST2, OST6, OST3, WBP1, OST5; Arabidopsis AT3G09455, AT3G12587, AT5G02502, STT3B, STT3A, AT1G76400, AT2G01720, HAP6, ATDAD1, DAD2, DGL1, AT4G29735, AT1G77350.

Required orthologs, block by block:
(1) complex of dolichyl-diphosphooligosaccharide---protein glycosyltransferase (STT3, K07151) + dolichyl-diphosphooligosaccharide---protein glycosyltransferase subunit 1 (ribophorin I) (RPN1, OST1, K12666) + dolichyl-diphosphooligosaccharide---protein glycosyltransferase subunit 2 (ribophorin II) (RPN2, SWP1, K12667) + dolichyl-diphosphooligosaccharide---protein glycosyltransferase subunit DAD1/OST2 (DAD1, OST2, K12668) + dolichyl-diphosphooligosaccharide---protein glycosyltransferase subunit DDOST/WBP1 (DDOST, WBP1, K12670) + optionally dolichyl-diphosphooligosaccharide---protein glycosyltransferase subunit 3/6 (OST3_6, K12669) + optionally dolichyl-diphosphooligosaccharide---protein glycosyltransferase subunit 4 (OST4, K00730) + optionally dolichyl-diphosphooligosaccharide---protein glycosyltransferase subunit 5 (OST5, K12691) + optionally transmembrane protein 258 (TMEM258, K26502) + optionally dolichyl-diphosphooligosaccharide--protein glycosyltransferase subunit KCP2 (KRTCAP2, KCP2, K28202)

Logical definition:
K07151+K12666+K12667+K12668+K12670-K12669-K00730-K12691-K26502-K28202

Organisms with the complete set:
- 1037 genomes: Animals 690, Plants 169, Fungi 167, Protists 11
- Including Homo sapiens (human), Mus musculus (house mouse), Drosophila melanogaster (fruit fly), Caenorhabditis elegans (nematode), Saccharomyces cerevisiae (budding yeast), Arabidopsis thaliana (thale cress)

Pathways:
- N-Glycan biosynthesis (map00510)
- Various types of N-glycan biosynthesis (map00513)
- Metabolic pathways (map01100)
